# COPZ2
Organism: Homo sapiens
Identifier: Q9P299
Protein name: Coatomer subunit zeta-2

Regulation collected from pathway and interaction resources:
FOXP3 (Forkhead box protein P3) regulates transcription of COPZ2 [HTRIdb; PMID 20554955]
hsa-miR-152-3p targets the mRNA of COPZ2 [ncRDeathDB; PMID 21746916]
hsa-miR-152-5p targets the mRNA of COPZ2 [ncRDeathDB; PMID 21746916]
Binding partners, no direction known: COPG1 [HINT, HPRD, Lit-BM-17; PMID 10921873, 11056392, 33961781, 14729954]

Intercellular roles and location: intracellular, transmembrane